MNXR185072: reaction in the MetaNetX namespace

Reaction: (2-hydroxyphenyl)acetate + Reduced flavin + O2 = homogentisate + Flavin + H2O
Not balanced or not checked.
Compounds:
- (2-hydroxyphenyl)acetate (MNXM2160; chebi:62423), C8H7O3, charge -1, SMILES O=C([O-])CC1=CC=CC=C1O
- Reduced flavin (MNXM728242; seedM:cpd21035), C12H11N4O2*, charge 0, SMILES [*]N1C2=CC(C)=C(C)C=C2NC2C(=O)NC(=O)N=C21
- O2 (MNXM735438; chebi:15379), O2, charge 0, SMILES O=O
- homogentisate (MNXM345; chebi:16169), C8H7O4, charge -1, SMILES O=C([O-])CC1=CC(O)=CC=C1O
- Flavin (MNXM729101; seedM:cpd11630), C12H9N4O2*, charge 0, SMILES [*]N1C2=CC(C)=C(C)C=C2N=C2C(=O)NC(=O)N=C21
- H2O (WATER; mnx:WATER), H2O, charge 0, SMILES [H]O[H]

The same reaction in each source database:
- ModelSEED rxn43300: O2 + 2-Hydroxyphenylacetate + Reduced flavin = H2O + H+ + Homogentisate + Flavin
